MNXR170568: oleuropein beta-glucosidase

Reaction: D-glucose + oleuropein aglycone = oleuropein + H2O
Mass and charge balanced.
Compounds:
- D-glucose (MNXM1364061; chebi:4167), C6H12O6, charge 0, SMILES OC[C@H]1OC(O)[C@H](O)[C@@H](O)[C@@H]1O
- oleuropein aglycone (MNXM745715; chebi:139162), C19H22O8, charge 0, SMILES C/C=C1/[C@H](O)OC=C(C(=O)OC)[C@H]1CC(=O)OCCC1=CC(O)=C(O)C=C1
- oleuropein (MNXM726518; chebi:7747), C25H32O13, charge 0, SMILES C/C=C1/[C@H](O[C@@H]2O[C@H](CO)[C@@H](O)[C@H](O)[C@H]2O)OC=C(C(=O)OC)[C@H]1CC(=O)OCCC1=CC(O)=C(O)C=C1
- H2O (WATER; mnx:WATER), H2O, charge 0, SMILES [H]O[H]
EC numbers: 3.2.1.206 (oleuropein beta-glucosidase)

The same reaction in each source database:
- Rhea 55740: oleuropein + H2O = oleuropein aglycone + D-glucose
